Rimonabant
Rodentia, Comparative Toxicogenomics Database, MeSH D000077285

Interactions in context:
- Rimonabant inhibits the reaction [Dronabinol results in increased expression of OPRD1 mRNA] (PMID 9771917)

Effects on cell and tissue processes:
- Rimonabant inhibits the reaction [1-pentyfluoro-1H-indole-3-carboxylic acid 8-quinolinyl ester results in increased neuron differentiation], in Neuroglia, Cell Line, Tumor (PMID 32872617)
- Rimonabant inhibits the reaction [THJ-2201 results in increased neuron differentiation], in Neuroglia, Cell Line, Tumor (PMID 32872617)
